A mathematical model (Rattus norvegicus)

Compartments: gut (size 1) BTO:0000648; V_L_Dopa (size 0.496) FMA:7563; V_3_OMD (size 0.196) FMA:7563

Species
- A_dopa [gut]: CHEBI:15765; PubChem 6047; KEGG C00355. amount of L-Dopa in the gut
- C_dopa [V_L_Dopa]: initial 0; CHEBI:15765; KEGG C00355; PubChem 6047. amount of L-Dopa in the central compartment
- C_3-OMD [V_3_OMD]: symbol C_OMD; initial 0; CHEBI:25212; PubChem 9307. amount of 3-OMD in the central compartment

Reactions
1. L_Dopa absorption from gut (transport): A_dopa [gut] => C_dopa [V_L_Dopa]
   rate = ka_b * A_dopa * F_b
   GO:0050892
2. hepatic and blood L-Dopa clearance (degradation): A_dopa [gut] => (nothing)
   rate = ka_b * A_dopa * (1 - F_b)
   GO:0042737, GO:0030421
3. L-Dopa clearance via AADC : C_dopa [V_L_Dopa] => (nothing)
   rate = CL_AADC * C_dopa
   Reactome REACT_15382.1, EC 4.1.1.28, GO:0042737
4. L-Dopa clearance via COMT: C_dopa [V_L_Dopa] => C_3-OMD [V_3_OMD]
   rate = CL_COMT * C_dopa
   EC 2.1.1.6, GO:0042737
5. rest clearance of L-Dopa (degradation): C_dopa [V_L_Dopa] => (nothing)
   rate = CL_rest * C_dopa
   GO:0007588, GO:0042737
6. 3-OMD clearance (degradation): C_3-OMD [V_3_OMD] => (nothing)
   rate = CL_OMD * C_OMD
   GO:0042737, GO:0007588

Rules and equations
- F_b = F_H * F_G
- F_H = 1 - CL_H / Q
- CL_H = f_H * CL_dopa
- CL_dopa = CL_AADC + CL_rest + CL_COMT
- f_rest = 1 - (f_AADC + f_COMT)
- CL_AADC = CL_dopa0 * f_AADC
- CL_rest = CL_dopa0 * f_rest
- CL_COMT = CL_dopa0 * f_COMT

Parameters
F_G = 0.24; Q = 0.828; f_H = 0.13; f_AADC = 0.69; f_COMT = 0.1; CL_dopa0 = 0.823 l per h; ka_b = 2.11 per h; CL_OMD (CL_3_OMD) = 0.012; L_Dopa_per_kg_rat = 404; rat_body_mass = 0.25

Initial assignments
- A_dopa = L_Dopa_per_kg_rat * rat_body_mass

This is Grange2001 - L Dopa PK model (BioModels BIOMD0000000321).

Organism: Rattus norvegicus
Publication: PMID 11587490
Annotated as: GO:0051583, DOID:14330

Grange2001 - L-dopa PK model
A pharmacokinetics of L-dopa in rats after administration of L-dopa alone (this model: BIOMD0000000321) or L-dopa combined with a peripheral AADC (amino-acid-decarboxylase) inhibitor (BIOMD0000000320) has been studied using noncompartmental analysis.
This model is described in the article:
A pharmacokinetic model to predict the PK interaction of L-dopa and benserazide in rats.
Grange S, Holford NH, Guentert TW
Pharmaceutical Research [2001, 18(8):1174-1184]
Abstract:
PURPOSE: To study the PK interaction of L-dopa/benserazide in rats. METHODS: Male rats received a single oral dose of 80 mg/kg L-dopa or 20 mg/kg benserazide or 80/20 mg/kg L-dopa/benserazide. Based on plasma concentrations the kinetics of L-dopa, 3-O-methyldopa (3-OMD), benserazide, and its metabolite Ro 04-5127 were characterized by noncompartmental analysis and a compartmental model where total L-dopa clearance was the sum of the clearances mediated by amino-acid-decarboxylase (AADC), catechol-O-methyltransferase and other enzymes. In the model Ro 04-5127 inhibited competitively the L-dopa clearance by AADC.
RESULTS: The coadministration of L-dopa/benserazide resulted in a major increase in systemic exposure to L-dopa and 3-OMD and a decrease in L-dopa clearance. The compartmental model allowed an adequate description of the observed L-dopa and 3-OMD concentrations in the absence and presence of benserazide. It had an advantage over noncompartmental analysis because it could describe the temporal change of inhibition and recovery of AADC.
CONCLUSIONS: Our study is the first investigation where the kinetics of benserazide and Ro 04-5127 have been described by a compartmental model. The L-dopa/benserazide model allowed a mechanism-based view of the L-dopa/benserazide interaction and supports the hypothesis that Ro 04-5127 is the primary active metabolite of benserazide.
The model has a species (A-dopa) whose initial concentration is calculated from a listOfInitialAssignments . While running for the first time the time-course (24hrs) for this model in COPASI (up to version 4.6, Build 33), the resulting graph displays only straight lines for all the species. Any subsequent runs should provide proper plots (i.e. without making any change to the model, just by clicking the "run" button again).
The above issue is caused by some initial assignments which are not calculated when COPASI imports the file. This issue should not be present in newer releases of COPASI.